Pathway figure: Involvement of Global Genome Repair, Transcription Coupled Repair, and Chromatin Remodeling in UV DNA Damage Response Changes during Development
Paper: Involvement of Global Genome Repair, Transcription Coupled Repair, and Chromatin Remodeling in UV DNA Damage Response Changes during Development. Hannes Lans, et al. PLoS Genet. 2010 May;6(5):e1000941. PMC2865526, F9

Caption: Our results suggest in germ cells and embryos GGR is the major pathway contributing to repair and survival of UV induced DNA damage, while TCR has a secondary role. As embryos develop to become L1 larvae, this role of GGR becomes less important. From L1 larvae to adults, TCR is the major pathway involved in survival of UV irradiation, whereas GGR is still active but has a secondary role. The precise function of the chromatin remodeling genes that are implicated in the UV-DDR is not yet clear. Some may function to modulate TCR, but others may have a more general regulatory function.
